# The DUF2157 (DUF2157) Family (TC 9.B.8)

Transporter Classification Database family. Class 9: Incompletely Characterized Transport Systems; subclass 9.B: Putative transport proteins.

The DUF2157 family consists of many proteins of 10, 12 and 14 TMSs with no extended hydrophilic domains, but some homologues have 19, 21 or 22 TMSs. They occur largely in bacteria although archaeal homologues have been detected. Some homologues are annotated as Brp/Blh family β-carotene 15,15' monoxygenase (see TC# 9.B.8.1.4). Others are annotated 'carotenoid bisynthesis protein'. These proteins may be glycosyltransferases distantly related to those of TC family 9.B.142.